A new Achilles Heel in breast cancer?
A new Achilles Heel in breast cancer?. George Sflomos, et al. Oncotarget. 2013 Aug;4(8):1126-1127. PMC3787143, Figure 1

Activation of PR signaling by natural progesterone or progestins leads to increase in RANKL protein levels in PR positive luminal breast epithelial cells (central cell in light blue) mainly through stabilization of mRNA. RANKL protein binds to RANK receptor (depicted on the adjacent green cell to the right) and activates this pathway leading to cell proliferation. SPRMs and drugs that target RANKL pathway such as denosumab may hence inhibit breast cell proliferation. (PR: Progesterone Receptor, SPRM: Selective Progesterone Receptor Modulators, CD10: Cluster of Differentiation 10, EpCam: Epithelial Cell adhesion molecule, RANK: Receptor activator of nuclear factor kappaB, RANKL: Receptor activator of nuclear factor kappaB ligand).

Possible Homo sapiens genes, matched automatically to the figure's text: EPCAM, MME, TNFSF11, TNFRSF11A
